Reaction: 16, 17-dihydro-16alpha, 17-dihydroxy gibberellin A9 (MNXM728301) = 16alpha, 17-epoxy gibberellin A9 (MNXM741718) + H2O (WATER)
Mass and charge balanced.

The same reaction in each source database:
- ModelSEED: H2O + 16alpha, 17-epoxy GA9 = 16, 17-dihydro-16alpha, 17-dihydroxy GA9

Names: RXN-11393.c

Source identifiers: ModelSEED rxn21776
MetaNetX MNXR176016
